Candidate Homo sapiens genes, from OCR of the figure and alias matching: HMGB1, TLR4, TLR2, MMP1

Caption: Schematic of pro-inflammatory signaling molecules release upon HMGB1 stimulation and its receptor blocking. Following cell stress with LPS, stores of the nuclear protein HMGB1 gets translocated from nucleus to cytosol and gets released into the extracellular milieu in human NP cells. This secreted HMGB1 further promotes expression of inflammatory cytokine, IL-6 and catabolic molecule, MMP-1 that are known to further promote and drive DD. Blockade of HMGB1 signaling receptors using various small molecule inhibitors showed a differential inhibition of the pro-inflammatory cytokines in human NP cells. Various sites of targeted pharmacological intervention are indicated by color-coded inhibitory lines and their effects on transcription and release of pro-inflammatory cytokine and catabolic molecule are indicated by respective color-coded arrow lines.
Paper: High Mobility Group Box-1 Induces Pro-Inflammatory Signaling in Human Nucleus Pulposus Cells via Toll-Like Receptor 4-Dependent Pathway. Bhranti S. Shah, et al. J Orthop Res. ;37(1):220-231. PMC7401857, F10
Pathway figure: Pro-inflammatory signaling molecules release upon HMGB1 stimulation and its receptor blocking
